Automatic matches of the figure's words to Homo sapiens gene names (unchecked): CD44, CD24, SOX2, HDAC6, CTNNB1, SMAD3, SMAD2, PDK1, SMAD4

Caption: Potential targets for CSCs-based therapies. CD133 activates Src (phosphorylated at Y825) and PI3K (P85/P110), with Src phosphorylating FAK (involved in ubiquitination or JNK activation) and PI3K driving mTORC2-dependent phosphorylation of PDK1 and AKT (modulated by intracellular pH). CD44 regulates β-catenin signaling through HDAC6 and p-Smad2, leading to the translocation of β-catenin to the nucleus to bind TCF/LEF, while also influencing TGF-β/Smad2/3/4 signaling to induce EMT-related transcription factors (Twist, ZEB, Snail). Notch activation generates NICD, which interacts with COT to activate the MEK/ERK pathway; here, ERK phosphorylates MNK and c-Jun and cross-talks with p-Smad2. CD24 engages the RAS/RAF/MEK/ERK cascade, with RAS cycling between GTP and GDP states to activate Raf, MEK, and ERK. Meanwhile, ALDH1 modulates p-Smad2 signaling, and SOX2 activates PI3K (P85/P110) to drive mTORC2, PDK1, and AKT activation (influenced by intracellular pH), with phosphorylated AKT also targeting c-Jun. Collectively, these cascades, initiated by CSCs-specific markers, converge to promote epithelial-mesenchymal transition, transcription factor activation, and the sustained stemness of colorectal CSCs
Paper: Cancer stem cell-driven drug resistance in colorectal carcinoma: molecular aspects and therapeutic potentials. Minfeng Zhou, et al. Mol Cancer. 2026;25(NA). PMC12951977, F5
Pathway figure: Targets for CSCs-based therapies
